MNXR116239: (Aceto)phenylmercury lyase

Reaction: Hg(2+) (MNXM1562) + benzene (MNXM1651) + acetate (MNXM26) = H(+) (MNXM1) + phenylmercury acetate (MNXM20424)
Mass and charge balanced.
EC numbers: 4.99.1.2 (alkylmercury lyase)

The same reaction in each source database:
- MetaCyc R581-RXN ((Aceto)phenylmercury lyase): mercuriphenyl acetate + H+ => Hg2+ + benzene + acetate
- ModelSEED rxn20744 ((Aceto)phenylmercury lyase; R581-RXN.c): H+ + Phenylmercury acetate = Acetate + Hg2+ + Benzene
